Type: synthetic organic

Targets:
1. FFA2 receptor [FFAR2] (agonist, full agonist, selective; pEC50 6.4; human; PMID 18818303, 23066016)
2. FFA3 receptor (agonist; pKi 6.4; unknown; PMID 18818303)

Ligand: (S)-4-CMTB